MNXR143037: Two disacharide linked murein units, tetrapeptide corsslinked tetrapeptide (A2pm->D-ala) (middle of chain) exchange

Reaction: two disacharide linked murein units, tetrapeptide crosslinked tetrapeptide (A2pm->D-ala) (middle of chain) [side 1] = two disacharide linked murein units, tetrapeptide crosslinked tetrapeptide (A2pm->D-ala) (middle of chain) [side 2]
Mass and charge balanced. Transport between compartments.
Compounds:
- two disacharide linked murein units, tetrapeptide crosslinked tetrapeptide (A2pm->D-ala) (middle of chain) (MNXM737824; metacycM:CPD0-2270), C74H111N14O39, charge -5, SMILES CC(=O)NC1=COC(CO)C2OC3OC(CO)C(OC4OC(CO)C(OC5OC(CO)C(O)C(O)C5NC(C)=O)C(OC(C)C(=O)NC(C)C(=O)NC(CCC(=O)[O-])C(=O)NC(CCCC(N)C(=O)[O-])C(=O)NC(C)C(=O)NC(C(=O)[O-])CCCC(C(=O)NC(C)C(=O)[O-])NC(=O)C(CCC(=O)[O-])NC(=O)C(C)NC(=O)C(C)OC12)C4NC(C)=O)C(O)C3NC(C)=O

The same reaction in each source database:
- BiGG EX_murein4px4p_e (Two disacharide linked murein units, tetrapeptide corsslinked tetrapeptide (A2pm->D-ala) (middle of chain) exchange): Two disacharide linked murein units, tetrapeptide corsslinked tetrapeptide (A2pm->D-ala) (middle of chain) [model boundary] = Two disacharide linked murein units, tetrapeptide corsslinked tetrapeptide (A2pm->D-ala) (middle of chain) [extracellular]
